Pathway: L-tryptophan biosynthesis
Organism: Methylococcus capsulatus (strain ATCC 33009 / NCIMB 11132 / Bath)

Class: Amino-acid biosynthesis

Sub-pathway: L-tryptophan from chorismate
Step 2 of 5: Anthranilate phosphoribosyltransferase, gene trpD (MCA2586), UniProt Q604F8, EC 2.4.2.18
  N-(5-phospho-beta-D-ribosyl)anthranilate + diphosphate = 5-phospho-alpha-D-ribose 1-diphosphate + anthranilate [RHEA:11768]
  Cofactors: Mg(2+)
  Evidence for the pathway: by sequence model
Step 5 of 5: Tryptophan synthase alpha chain, gene trpA (MCA2494), UniProt Q604P4, EC 4.2.1.20
  (1S,2R)-1-C-(indol-3-yl)glycerol 3-phosphate + L-serine = D-glyceraldehyde 3-phosphate + L-tryptophan + H2O [RHEA:10532]
  Evidence for the pathway: by sequence model
Step 5 of 5: Tryptophan synthase beta chain, gene trpB (MCA2495), UniProt Q604P3, EC 4.2.1.20
  (1S,2R)-1-C-(indol-3-yl)glycerol 3-phosphate + L-serine = D-glyceraldehyde 3-phosphate + L-tryptophan + H2O [RHEA:10532]
  Cofactors: pyridoxal 5'-phosphate
  Function: The beta subunit is responsible for the synthesis of L-tryptophan from indole and L-serine.
  Evidence for the pathway: by sequence model
